EC 3.2.1.17: lysozyme (BRENDA) (part 12 of 14)

Cloning (continued):
- expression of 253 C-terminal residues in Escherichia coli; Streptococcus pneumoniae [Garcia 1999]
- expression of enzyme mutants in Escherichia coli strain BL21(DE3) in inclusion bodies; Gallus gallus [Sziegat 2012]
- expression of recombinant protein in Saccharomyces cerevisiae; Gallus gallus [Shu 1998]
- expression of the enzyme in transgenic cattle, Bos taurus, as secreted enzyme in milk using the pBC2-HLY-NEOR transgene vector; Homo sapiens [Yang 2011]
- expression of wild-type and engineered enzyme in Saccharomyces cerevisiae; Gallus gallus [Kato 1992]
- gene abLysI, DNA and amino acid sequence determination and analysis, sequence comparison and phylogeny analysis, enzyme overexpression in Escherichia coli strain BL21(DE3); Haliotis discus discus [Bathige 2013]
- gene hlyz, cloning in Escherichia coli strain JM105, optimization and evaluation of an efficient expression system capable of producing folded, soluble and functional human lysozyme in Escherichia coli, simultaneously co-expression of multiple protein folding chaperones as well as harnessing of the lysozyme inhibitory protein, Ivy, overview; Homo sapiens [Lamppa 2013]
- gene RpLysPh, DNA and amino acid sequence determination and analysis, phylogenetic analysis and real-time quantitative RT-PCR expression analysis; Ruditapes philippinarum [Ding 2014]
- genomic library construction, DNA and amino acid sequence determination and analysis, sequence comparisons and phylogenetic analysis, expression in Spodoptera frugiperda Sf9 cells using the baculovrisu transfection system via host Escherichia coli strain coli DH10Bac; Physella acuta [Guo 2014]
- into the pQE-30 vector for expression in Escherichia coli cells; Phikzvirus phiKZ [Fokine 2008]
- isozyme OHLysG1, DNA and amino acid sequence determination and analysis, sequence comparisons and phylogenetic analysis, quantitative real-time PCR expression analysis; Oncomelania hupensis [Zhang 2012]
- isozyme OHLysG2, DNA and amino acid sequence determination and analysis, sequence comparisons and phylogenetic analysis, quantitative real-time PCR expression analysis; Oncomelania hupensis [Zhang 2012]
- isozyme OHLysG3, DNA and amino acid sequence determination and analysis, sequence comparisons and phylogenetic analysis, quantitative real-time PCR expression analysis; Oncomelania hupensis [Zhang 2012]
- lysozyme is amplified from bacteriophage lambda cDNA, recombinant enzyme expression in Escherichia coli strain DH5alpha; Homo sapiens [Pham 2012]
- overexpression in Escherichia coli; Equus caballus [Casaite 2009]
- overexpression of GST-tagged enzyme in inclusion body in Escherichia coli with induction of the fusion protein; Agrius convolvuli [Park 2012]
- ply3626 gene, expression in Escherichia coli JM109; Clostridium phage phi3626 [Zimmer 2002]
- recombinant enzyme expression in Spodoptera frugiperda cells via baculovirus transfection method; Hirudo medicinalis, Hirudo verbana, Hirudo orientalis [Baskova 2012]
- recombinant enzyme expression in sugarcane stalks, Saccharum spp. hybrid, process evaluation and optimization, overview; Bos taurus [Barros 2013]
- recombinant expression of the mature peptide-coding region in Pichia pastoris strain GS115; Homo sapiens [Huang 2011]
- recombinant expression of wild-type and mutant MdL1 and MdL2 in Pichia pastoris; Musca domestica [Cancado 2010]
- sequence comparisons, phylogenetic tree; Aix sponsa [Kawamura 2012]
- sequence comparisons, recombinant expression of His-tagged wild-type and mutant enzymes in Escherichia coli strain BL21(DE3); Scophthalmus maximus [Yu 2013]
- T4 lysozyme is cloned into the yeast expression vector pPIC9K under the control of the Pichia pastoris glyceraldehyde-3-phosphate dehydrogenase promoter and expressed at high level in Hansenula polymorpha strain A16, the enzyme is secreted; Tequatrovirus T4 [Wang 2011]
- Tapes japonica lysozyme (TjL) is recombinantly produced using Pichia pastoris YJT46; Ruditapes philippinarum [Van Herreweghe 2010]
- the fragment is expressed in both BL21 (DE3) and B834 (DE3) Escherichia coli cells; Streptococcus pneumoniae [Niu 2010]
- the gene coding for lysozyme in banana prawn (Fenneropenaeus merguiensis) is cloned, sequenced and expressed in pET-32a vector (Escherichia coli); Penaeus merguiensis [Mai 2009]
- the gene encoding the Bacillus anthracis GH25 enzyme, BaGH25c, is expressed in Escherichia coli; Bacillus anthracis [Martinez-Fleites 2009]
- the His-tagged protein Lys411H is expressed in Escherichia coli mostly in inclusion bodies; Xanthomonas phage Xo411 [Lee 2006]
- the mature peptide coding region is heterologously expressed in Escherichia coli; Apostichopus japonicus [Cong 2009]
- two serine-rich heptapeptides, Ser-Ser-Ser-Lys-Ser-Ser-Ser (S6K) and Ser-Ser-Ser-Ser-Ser-Ser-Ser (S7) are fused to the C-terminus of chicken lysozyme by genetic modification. The cDNAs of S6K-lysozyme and S7-lysozyme are inserted into the expression vector of Pichia pastoris and secreted in the yeast cultivation medium. The secretion amounts of S6K-lysozyme and S7-lysozyme are about 60% of that of wild-type lysozyme; Gallus gallus [Xu 2004]

Purification:
- 2 forms: I/II, c-type; Oncorhynchus mykiss [Grinde 1988]
- 3 electrophoretic forms; Anas platyrhynchos [Kondo 1982]
- ammonium sulfate precipitation and CM-Sepharose column chromatography; Schistocerca gregaria [Elmogy 2015]
- anion exchange column chromatography, using the frustules from two cultured diatoms, Nitzschia bilobata and Psammodictyon panduriforme; Gallus gallus [Guan 2019]
- C-terminal hexahistidine tail Lys44; Oenococcus phage fOg44 [Nascimento 2008]
- canine milk lysozyme exhibits charge heterogeneity after sample purification. Four Asn residues deamidate rapidly under mild conditions of pH 8.0 and 30°C. One Asn residue, which is stable in the native state, is labile to deamidation in the unfolded state; Canis lupus familiaris [Nonaka 2008]
- carboxymethyl ion-exchange column chromatography and S200 gel filtration; Anas platyrhynchos [Langley 2018]
- CM-650M Toyopearl column chromatography and S200 gel filtration; Anas platyrhynchos [Langley 2017]
- CM-Sepharose column chromatography; Gallus gallus, Homo sapiens [Matano 2015]
- CM-Sepharose column linked to an AEKTA-FPLC system; Ruditapes philippinarum [Van Herreweghe 2010]
- Co2+-loaded TALON column chromatography and HPLC column chromatography; Harmonia axyridis [Beckert 2016]
- efficient and inexpensive lysozyme purification from chicken egg white can be achieved by using polyethylene glycol-salt aqueous two-phase system; Gallus gallus [Su 2006]
- expression in Aspergillus niger; Equus caballus [Spencer 1999]
- from lysates of phage grown on Thermus aquaticus TZ2; Thermus virus IN93 [Matsushita 2008]
- His Talon Gravity column chromatography; Bemisia tabaci [Wang 2018]
- host: E coli; Lambdavirus lambda [Black 1969]
- host: Salmonella typhimurium; Lederbergvirus P22 [Koteswara Rao 1971]
- hydrophobic affinity ligand L-tryptophan immobilized magnetic poly(glycidyl methacrylate) [m-poly(GMA)] beads in monosize form (0.0016 mM in diameter) are used for the affinity purification of lysozyme from chicken egg white. The chemisorption processes can be the rate-limiting step in the adsorption process. After 10 adsorption-elution cycles, m-poly(GMA)-L-tryptophan beads can be used without significant loss in lysozyme adsorption capacity; Gallus gallus [Altintas 2007]
- isoenzyme SSTL A; Pelodiscus sinensis [Thammasirirak 2006]
- isoenzyme SSTL B; Pelodiscus sinensis [Thammasirirak 2006]
- leukemia lysozyme; Homo sapiens [Yoshimoto 1976]
- metal chelate affinity chromatography; Hirudo medicinalis [Kurdyumov 2015]
- multiple electrophoretic forms; Triticum aestivum [Audy 1988]
- native enzme 3400fold by cation exchange chromatography and gel filtration; Ruditapes philippinarum [Kim 2012]
- native enzyme from head kidneys by ultrafiltration, cation exchange chromatography, ultrafiltration, and gel filtration; Salmo salar [Myrnes 2013]
- native enzyme from leukocyte lysate by two different steps of anion exchange chromatography, enzyme identification by mass spectrometry; Ginglymostoma cirratum [Hinds Vaughan 2013]
- native isozymes to homogeneity by ammonium sulfate fractionation, two steps of cation exchange chromatography, and isozyme separation by reversed phase gel filtration; Meretrix lusoria [Kuwano 2013]
- Ni-NTA resin column chromatography and Superdex 75 or Superdex 200 gel filtration; Tequatrovirus T4 [Boura 2017]
- Ni-NTA Sefinose resin column chromatography; Penaeus penicillatus [Cai 2019]
- Ni-NTA Sepharose column chromatography; Apostichopus japonicus, Cristaria plicata [Li 2018, Dai 2015]
- Ni21 affinity chromatography; Equus caballus [Casaite 2009]
- purification of recombinant mutants in unfolded non-native state, solubilization of the recombinant mutants from Escherichia coli strain BL21(DE3) inclusion bodies in 20 mM Tris-HCl, 50 mM NaCl, 5 mM EDTA, and 8 M urea, pH 7.5, centrifugation, and cation exchange chromatography with elution by 50 mM Tris-HCl, 50 mM NaCl, 1 mM EDTA, and 4 M urea, pH 7.5; Gallus gallus [Sziegat 2012]
- pyocinogenic; Pseudomonas aeruginosa [Ochi 1978]
- rapid purification scheme in purifying both the wild-type and chimeric lysozymes; Escherichia phage T7, Enterobacteria phage K11 [Alcantara 2007]
- recombinant AcmB; Lactococcus lactis [Huard 2003]
- recombinant enzyme; Larimichthys crocea [Zheng 2006]
- recombinant enzyme from eggs of transgenic chicken, Hiscreen SP column chromatography, Mono S column chromatography, and Superdex 75 gel filtration; Homo sapiens [Wu 2015]
- recombinant enzyme from Escherichia coli BL21(DE3); Bacillus licheniformis [Zhang 2014]
- recombinant enzyme from Pichia pastoris strain GS115 by chitin affinity chromatography and gel filtration to homogeneity; Homo sapiens [Huang 2011]
- recombinant enzyme from sugarcane stalks, Saccharum spp. hybrid, extraction condition evaluation and optimization at 22°C, and different pH levels and salt concentrations, overview. pH values greater than 7.5 and salt concentrations higher than 150 mM NaCl do not increase the amount of extracted enzyme. Purification by cross-flow filtration and hydrophobic interaction chromatography.; Bos taurus [Barros 2013]
- recombinant enzyme from transgenic cow milk, from which fat and casein has been removed for purification of the enzyme, by cation exchange chromatography and gel filtration to over 95% purity; Homo sapiens [Yang 2011]
- recombinant enzyme fron Escherichia coli, molecular interactions between lysozyme and a His-tagged inhibitor Ivy allows for one-step purification by immobilized nickel affinity chromatography; Homo sapiens [Lamppa 2013]
- recombinant extracellular enzyme from Hansenula polymorpha strain A16 culture supernatant by ammonium sulfate fractionation and ultrafiltration; Tequatrovirus T4 [Wang 2011]
- recombinant GST-tagged enzyme from Escherichia coli inclusion bodies by solubilization and refolding, GST-tag cleavage through thrombin, and anion exchange chromatography and RPLC gel filtration; Agrius convolvuli [Park 2012]
- recombinant His-tagged wild-type and mutant enzymes from Escherichia coli strain BL21(DE3) by ncikel affinity chromatography; Scophthalmus maximus [Yu 2013]
- recombinant Ply3626; Clostridium phage phi3626 [Zimmer 2002]
- recombinant protein, Escherichia coli inclusion bodies; Penaeus monodon [Xing 2008]
- recombinant wild-type and mutant MdL2s from Pichia pastoris by ammonium sulfate fractionation, and cation exchange, for the sextuple mutant, or anion exchange, for the other mutants, chromatography; Musca domestica [Cancado 2010]
- Sephadex G100 gel filtration; Brassica oleracea [Manikandan 2015]
- serum, cartilage; Canis lupus familiaris [Guenther 1974]
- Superdex 200 gel filtration; Gallus gallus [Sharma 2016]
- the cell pellet is resuspended in 50 ml lysis buffer (20 mM Tris-HCl pH 8.0 and 300 mM sodium chloride) and lysed by sonication on ice. All subsequent purification steps are performed at 277 K. The lysate is centrifuged at 15 000g for 30 min. The supernatant is applied onto a 10 ml Ni2+-NTA affinity column (Qiagen) equilibrated with lysis buffer. Nonspecifically bound proteins are washed from the column using 200 ml lysis buffer containing 15 mM imidazole. The recombinant protein is then eluted from the column with 20 ml elution buffer containing 20 mM Tris-HCl pH 8.0, 300 mM sodium chloride and 400 mM imidazole. The protein is concentrated and buffer-exchanged to the final buffer (5 mM Tris-HCl pH 8.0 and 10 mM sodium chloride). The final purified protein concentration was about 50 mg/ml and the purity is determined by SDS-PAGE to be about 95%; Streptococcus pneumoniae [Niu 2010]
- the insoluble protein is solubilized in urea and purified by passing through a His-bind column, and the lytic activity is then restored by a refolding process; Xanthomonas phage Xo411 [Lee 2006]
- two serine-rich heptapeptides, Ser-Ser-Ser-Lys-Ser-Ser-Ser (S6K) and Ser-Ser-Ser-Ser-Ser-Ser-Ser (S7) are fused to the C-terminus of chicken lysozyme by genetic modification. The cDNAs of S6K-lysozyme and S7-lysozyme are inserted into the expression vector of Pichia pastoris and secreted in the yeast cultivation medium; Gallus gallus [Xu 2004]
- two step purification protocol; Anopheles gambiae [Kajla 2010]
- using a HisTrap HP column; Phikzvirus phiKZ [Fokine 2008]

Renaturation:
- catalytic properties during renaturation; Gallus gallus [Fischer 1992]
- characterization of oligomers obtained after 5 days incubation at pH 3.0 and 60°C. Oligomers are misfolded species when compared to monomeric lysozyme, with a prevalence of random structure but with significant elements of the beta-sheet structure that is characteristic of the mature fibrils. The oligomeric lysozyme aggregates are more susceptible to proteolysis with pepsin than both the monomeric protein and the mature fibrils; Homo sapiens [Frare 2009]
- characterization of the refolded hen lysozyme variant (4CAHEL) lacking two outside disulfide bonds (C6-C127 and C30-C115). 4CAHEL is a folding intermediated formed in the early stage of the refolding process of the reduced lysozyme; Gallus gallus [Ohkuri 2005]
- Cm value for guanidinium hydrochloride-induced unfolding is 3.1 M at pH 2.0, and 4.2 M at pH 6.0, respectively; Bos taurus [Nonaka 2009]
- crystallographic studies of denaturation and renaturation; Gallus gallus [Yonath 1977a, Yonath 1977b]
- dithiothreitol decreases content of alpha-helices with a corresponding increase in random coil, while 2,2,2-trifluoroethanol has a negligible effect on secondary structure; Gallus gallus [Wu 2008]
- measurement of lysozyme solubility in aqueous solutions as a function of NaCl, KCl, and NH4Cl concentrations at 25°C and pH 4.5. The dependence of solubility on salt type and concentration strongly correlates with the corresponding dependence of the preferential interaction coefficient. The solubility dependence on salt concentration is substantially affected by the corresponding change of protein chemical potential in the crystalline phase. Simple model for the crystalline phase based on salt partitioning between solution and the hydrated protein crystal; Gallus gallus [Annunziata 2008]
- measurement of refolding after pressure unfolding. Pressure acts against aggregation and therefore no irreversible aggregation takes place during the pressure treatment. After the release of the pressure, folding intermediate structures are found which are formed during the decompression of the lysozyme. The intermediates are only formed if the protein is unfolded, subdenaturing pressure can not populate this intermediates; Gallus gallus [Smeller 2006]
- neutral cyclodextrins are better refolding agents than the charged sugars. The presence of anionic substitutents like carboxy and phosphate groups promote aggregate formation and completely abolish the refolding ability of the sugars. Cyclodextrins with cationic functional groups do not show any significant effects on lysozyme refolding. The presence of both anionic and cationic substituents on the same cyclodextrin molecule partially restores its renaturation ability; Gallus gallus [Desai 2006]
- no noticeable enhancement in enzyme activity and stability in the presence of supercritical CO2 pretreatment for lysozyme samples denatured in 8 M urea at 50°C and pH 6.2. Supercritical CO2 pretreated lysozyme samples in 0.067 M phosphate buffer containing dithiothreitol at 0.1 M, pH 6.2, 25°C or 0.01 M dithiothreitol, pH 6.2, 50 °C at 2500 psi and 50°C have better residual activity relative to samples that are not pretreated. In addition, when denaturing at 65°C and pH 9.0, the pretreatment in supercritical CO2 at 2500 psi and 50°C results in the best stability of lysozyme; Gallus gallus [Wang 2009a]
- on stretching from its N and C termini using single-molecule atomic force microscopy, T4 lysozyme unfolds by multiple distinct unfolding pathways: the majority of T4 lysozymes unfold in an all-or-none fashion by overcoming a dominant unfolding kinetic barrier; and a small fraction of T4 lysozymes unfold in three-state fashion involving unfolding intermediate states. Results give direct evidence for the kinetic partitioning of the mechanical unfolding pathways of T4 lysozyme, and the complex unfolding behaviors reflect the stochastic nature of kinetic barrier rupture in mechanical unfolding processes; Tequatrovirus T4 [Peng 2008]
- oxidative refolding carried out in presence of protein disulfide isomerase results in an increased refolding rate and a recovered activity exceeding 100%. Refolding is achieved through the formation of protein disulfide isomerase-lysozyme intermediates and the excess activity is derived from the nascent lysozyme released from these complexes; Gallus gallus [Takezawa 2008]
- production of a three-disulfid derivative; Gallus gallus [Denton 1991]
- recombinant GST-tagged enzyme in inclusion bodies is resolubilized in solubilization buffer and dialyzed in refolding buffer; Agrius convolvuli [Park 2012]
- reversible thermal denaturation conditions: acid pH, 0.2 M NaCl, 0.10 mM dithiothreitol, 0.01 mM T4 lysozyme; Tequatrovirus T4 [Elwell 1975]
- stabilizing effect of cross-linked enzyme; Gallus gallus [Ueda 1991]

References:
[Audy 1988] Audy, P.; Trudel, J.; Asselin, A. Purification and characterization of a lysozyme from wheat germ (1988), Plant Sci., 58, 43-50.
[Grinde 1988] Grinde, B.; Jolles, J.; Jolles, P. Purification and characterization of two lysozymes from rainbow trout (Salmo gairdneri) (1988), Eur. J. Biochem., 173, 269-273.
[Kondo 1982] Kondo, K.; Fujio, H.; Amano, T. Chemical and immunological properties and amino acid sequences of three lysozymes from Peking-duck egg white (1982), J. Biochem., 91, 571-587.
[Garcia 1999] Garcia, P.; Gonzalez, M.P.; Garcia, E.; Garcia, J.L.; Lopez, R. The molecular characterization of the first autolytic lysozyme of Streptococcus pneumonia reveals evolutionary mobile domains (1999), Mol. Microbiol., 33, 128-138.
[Ochi 1978] Ochi, N.; Azegami, M.; Ishi, S. Bacteriolytic enzyme induced from pyocinogenic Pseudomonas aeruginosa (1978), J. Biochem., 83, 727-736.
[Yonath 1977a] Yonath, A.; Sielecki, A.; Moult, J.; Podjarny, A.; Traub, W. Crystallographic studies of protein denaturation and renaturation. 1. Effects of denaturants on volume and X-ray pattern of cross-linked triclinic lysozyme crystals (1977), Biochemistry, 16, 1413-1417.
[Yonath 1977b] Yonath, A.; Podjarny, A.; Honig, B.; Sielecki, A.; Traub, W. Crystallographic studies of protein denaturation and renaturation. 2. Sodium dodecyl sulfate induced structural changes in triclinic lysozyme (1977), Biochemistry, 16, 1418-1430.
[Yoshimoto 1976] Yoshimoto, T.; Tobiishi, M.; Tsuru, D. Affinity chromatographic purification of human lysozyme, with special reference to human leukemia lysozyme (1976), J. Biochem., 80, 703-709.
[Elwell 1975] Elwell, M.; Schellman, J. Phage T4 lysozyme. Physical properties and reversible unfolding (1975), Biochim. Biophys. Acta, 386, 309-323.
[Guenther 1974] Guenther, H.L.; Sorgente, N.; Guenther, H.E.; Eisenstein, R.; Kuettner, K.E. Lysozyme in preosseous cartilage. VI. Purification, characterization and localization of mammalian cartilage lysozyme (1974), Biochim. Biophys. Acta, 372, 321-334.
[Koteswara Rao 1971] Koteswara Rao, G.R.; Burma, D.P. Purification and properties of phage P22-induced lysozyme (1971), J. Biol. Chem., 246, 6474-6479.
[Black 1969] Black, L.W.; Hogness, D.S. The lysozyme of bacteriophage lambda. I. Purification and molecular weight (1969), J. Biol. Chem., 244, 1968-1975.
[Shu 1998] Shu, Y.; Maki, S.; Nakamura, S.; Kato, A. Double-glycosylated lysozyme at positions 19 and 49 constructed by genetic modification and its surface functional properties (1998), J. Agric. Food Chem., 46, 2433-2438.
[Ueda 1991] Ueda, T.; Yamada, H.; Sakamoto, N.; Abe, Y.; Kawano, K.; Terada, Y.; Imoto, T. Preparations and properties of a lysozyme derivative in which two domains are cross-linked intramolecularly between Trp62 and Asp101 (1991), J. Biochem., 110, 719-725.
[Fischer 1992] Fischer, B.; Summer, I.; Goodenough, P. Analysis of catalytic properties of hen egg white lysozyme during renaturation from denatured and reduced material (1992), Arch. Biochem. Biophys., 298, 361-364.
[Denton 1991] Denton, M.E.; Scheraga, H.A. Spectroscopic, immunochemical, and thermodynamic properties of carboxymethyl(Cys6, Cys127)-hen egg white lysozyme (1991), J. Protein Chem., 10, 213-232.
[Spencer 1999] Spencer, A.; Morozow-Roche, L.; Noppe, W.; MacKenzie, D.A.; Jeenes, D.J.; Joniau, M.; Dobson, C.M.; Archer, D.B. Expression, purification, and characterization of the recombinant calcium-binding equine lysozyme secreted by the filamentous fungus Aspergillus niger: Comparisons with the production of hen and human lysozymes (1999), Protein Expr. Purif., 16, 171-180.
[Kato 1992] Kato, A.; Tanimoto, S.; Muraki, Y.; Kobayashi, K.; Kumagai, I. Structural and functional properties of hen egg-white lysozyme deamidated by protein engineering (1992), Biosci. Biotechnol. Biochem., 56, 1424-1428.
[Zimmer 2002] Zimmer, M.; Vukov, N.; Scherer, S.; Loessner, M.J. The murein hydrolase of the bacteriophage phi3626 dual lysis system is active against all tested Clostridium perfringens strains (2002), Appl. Environ. Microbiol., 68, 5311-5317.
[Huard 2003] Huard, C.; Miranda, G.; Wessner, F.; Bolotin, A.; Hansen, J.; Foster, S.J.; Chapot-Chartier, M.P. Characterization of AcmB, an N-acetylglucosaminidase autolysin from Lactococcus lactis (2003), Microbiology, 149, 695-705.
[Xu 2004] Xu, X.; Kashima, O.; Saito, A.; Azakami, H.; Kato, A. Structural and functional properties of chicken lysozyme fused serine-rich heptapeptides at the C-terminus (2004), Biosci. Biotechnol. Biochem., 68, 1273-1278.
[Ohkuri 2005] Ohkuri, T.; Imoto, T.; Ueda, T. Characterization of refolded hen lysozyme variant lacking two outside disulfide bonds (2005), Biosci. Biotechnol. Biochem., 69, 1206-1208.
[Su 2006] Su, C.; Chiang, B.H. Partitioning and purification of lysozyme from chicken egg white using aqueous two-phase system (2006), Proc. Biochem., 41, 257-263.
[Zheng 2006] Zheng, Q.; Gong, T.; Sun, X.; Zhang, Z.R. Synthesis, characterization and in vitro evaluation of triptolide-lysozyme conjugate for renal targeting delivery of triptolide (2006), Arch. Pharm. Res., 29, 1164-1170.
[Smeller 2006] Smeller, L.; Meersman, F.; Heremans, K. Refolding studies using pressure: the folding landscape of lysozyme in the pressure-temperature plane (2006), Biochim. Biophys. Acta, 1764, 497-505.
[Desai 2006] Desai, A.; Lee, C.; Sharma, L.; Sharma, A. Lysozyme refolding with cyclodextrins: structure-activity relationship (2006), Biochimie, 88, 1435-1445.
[Thammasirirak 2006] Thammasirirak, S.; Ponkham, P.; Preecharram, S.; Khanchanuan, R.; Phonyothee, P.; Daduang, S.; Srisomsap, C.; Araki, T.; Svasti, J. Purification, characterization and comparison of reptile lysozymes (2006), Comp. Biochem. Physiol. C, 143, 209-217.
[Nascimento 2008] Nascimento, J.G.; Guerreiro-Pereira, M.C.; Costa, S.F.; Sao-Jose, C.; Santos, M.A. Nisin-triggered activity of Lys44, the secreted endolysin from Oenococcus oeni phage fOg44 (2008), J. Bacteriol., 190, 457-461.
[Alcantara 2007] Alcantara, E.H.; Kim, D.H.; Do, S.I.; Lee, S.S. Bi-functional activities of chimeric lysozymes constructed by domain swapping between bacteriophage T7 and K11 lysozymes (2007), J. Biochem. Mol. Biol., 40, 539-546.
[Altintas 2007] Altintas, E.B.; Tuezmen, N.; Candan, N.; Denizli, A. Use of magnetic poly(glycidyl methacrylate) monosize beads for the purification of lysozyme in batch system (2007), J. Chromatogr. B, 853, 105-113.
[Lee 2006] Lee, C.N.; Lin, J.W.; Chow, T.Y.; Tseng, Y.H.; Weng, S.F. A novel lysozyme from Xanthomonas oryzae phage varphiXo411 active against Xanthomonas and Stenotrophomonas (2006), Protein Expr. Purif., 50, 229-237.
[Fokine 2008] Fokine, A.; Miroshnikov, K.A.; Shneider, M.M.; Mesyanzhinov, V.V.; Rossmann, M.G. Structure of the bacteriophage phi KZ lytic transglycosylase gp144 (2008), J. Biol. Chem., 283, 7242-7250.
[Matsushita 2008] Matsushita, I.; Yanase, H. A novel thermophilic lysozyme from bacteriophage phiIN93 (2008), Biochem. Biophys. Res. Commun., 377, 89-92.
[Wu 2008] Wu, X.; Narsimhan, G. Effect of surface concentration on secondary and tertiary conformational changes of lysozyme adsorbed on silica nanoparticles (2008), Biochim. Biophys. Acta, 1784, 1694-1701.
[Nonaka 2009] Nonaka, Y.; Akieda, D.; Aizawa, T.; Watanabe, N.; Kamiya, M.; Kumaki, Y.; Mizuguchi, M.; Kikukawa, T.; Demura, M.; Kawano, K. X-ray crystallography and structural stability of digestive lysozyme from cow stomach (2009), FEBS J., 276, 2192-2200.
[Annunziata 2008] Annunziata, O.; Payne, A.; Wang, Y. Solubility of lysozyme in the presence of aqueous chloride salts: common-ion effect and its role on solubility and crystal thermodynamics (2008), J. Am. Chem. Soc., 130, 13347-13352.
[Takezawa 2008] Takezawa, A.; Ohshima, Y.; Sudo, T.; Asami, O.; Nohara, D. Renaturation of lysozyme with a protein disulfide isomerase chaperone results in enzyme super activity (2008), J. Biosci. Bioeng., 106, 503-506.
[Wang 2009a] Wang, S.S.; Chao, H.S.; Liu, H.L.; Liu, H.S. Stability of hen egg white lysozyme during denaturation is enhanced by pretreatment with supercritical carbon dioxide (2009), J. Biosci. Bioeng., 107, 355-359.
[Frare 2009] Frare, E.; Mossuto, M.F.; de Laureto, P.P.; Tolin, S.; Menzer, L.; Dumoulin, M.; Dobson, C.M.; Fontana, A. Characterization of oligomeric species on the aggregation pathway of human lysozyme (2009), J. Mol. Biol., 387, 17-27.
[Xing 2008] Xing, Y.; Feng-Ying, G.; Qing-Mei, Z.; Jun-Jie, B.; Huan, W.; Hai-Hua, L.; Qing, J. Cloning and characterization of the tiger shrimp lysozyme (2008), Mol. Biol. Rep., 36, 1239-1246.
[Peng 2008] Peng, Q.; Li, H. Atomic force microscopy reveals parallel mechanical unfolding pathways of T4 lysozyme: evidence for a kinetic partitioning mechanism (2008), Proc. Natl. Acad. Sci. USA, 105, 1885-1890.
[Nonaka 2008] Nonaka, Y.; Aizawa, T.; Akieda, D.; Yasui, M.; Watanabe, M.; Watanabe, N.; Tanaka, I.; Kamiya, M.; Mizuguchi, M.; Demura, M.; Kawano, K. Spontaneous asparaginyl deamidation of canine milk lysozyme under mild conditions (2008), Proteins, 72, 313-322.
[Niu 2010] Niu, S.; Luo, M.; Huang, A.; Yin, Y.; Wang, D. Purification, crystallization and preliminary X-ray studies of the putative lysozyme SP0987 from Streptococcus pneumoniae (2010), Acta Crystallogr. Sect. F, 66, 286-288.
[Martinez-Fleites 2009] Martinez-Fleites, C.; Korczynska, J.E.; Davies, G.J.; Cope, M.J.; Turkenburg, J.P.; Taylor, E.J. The crystal structure of a family GH25 lysozyme from Bacillus anthracis implies a neighboring-group catalytic mechanism with retention of anomeric configuration (2009), Carbohydr. Res., 344, 1753-1757.
[Van Herreweghe 2010] Van Herreweghe, J.M.; Vanderkelen, L.; Callewaert, L.; Aertsen, A.; Compernolle, G.; Declerck, P.J.; Michiels, C.W. Lysozyme inhibitor conferring bacterial tolerance to invertebrate type lysozyme (2010), Cell. Mol. Life Sci., 67, 1177-1188.
[Kajla 2010] Kajla, M.K.; Andreeva, O.; Gilbreath, T.M.; Paskewitz, S.M. Characterization of expression, activity and role in antibacterial immunity of Anopheles gambiae lysozyme c-1 (2010), Comp. Biochem. Physiol. B, 155, 201-209.
[Cong 2009] Cong, L.; Yang, X.; Wang, X.; Tada, M.; Lu, M.; Liu, H.; Zhu, B. Characterization of an i-type lysozyme gene from the sea cucumber Stichopus japonicus, and enzymatic and nonenzymatic antimicrobial activities of its recombinant protein (2009), J. Biosci. Bioeng., 107, 583-588.
[Mai 2009] Mai, W.; Hu, C. Molecular cloning, characterization, expression and antibacterial analysis of a lysozyme homologue from Fenneropenaeus merguiensis (2009), Mol. Biol. Rep., 36, 1587-1595.
[Casaite 2009] Casaite, V.; Bruzyte, S.; Bukauskas, V.; Setkus, A.; Morozova-Roche, L.A.; Meskys, R. Expression and purification of active recombinant equine lysozyme in Escherichia coli (2009), Protein Eng. Des. Sel., 22, 649-654.
[Cancado 2010] Cancado, F.C.; Barbosa, J.A.; Marana, S.R. Role of the triad N46, S106 and T107 and the surface charges in the determination of the acidic pH optimum of digestive lysozymes from Musca domestica (2010), Comp. Biochem. Physiol. B, 155, 387-395.
[Huang 2011] Huang, P.; Li, W.S.; Xie, J.; Yang, X.M.; Jiang, D.K.; Jiang, S.; Yu, L. Characterization and expression of HLysG2, a basic goose-type lysozyme from the human eye and testis (2011), Mol. Immunol., 48, 524-531.
[Yang 2011] Yang, B.; Wang, J.; Tang, B.; Liu, Y.; Guo, C.; Yang, P.; Yu, T.; Li, R.; Zhao, J.; Zhang, L.; Dai, Y.; Li, N. Characterization of bioactive recombinant human lysozyme expressed in milk of cloned transgenic cattle (2011), PLoS ONE, 6, e17593.
[Wang 2011] Wang, N.; Wang, Y.; Li, G.; Sun, N.; Liu, D. Expression, characterization, and antimicrobial ability of T4 lysozyme from methylotrophic yeast Hansenula polymorpha A16 (2011), Sci. China Life Sci., 54, 520-526.
[Park 2012] Park, S.; Yoe, S. Overexpression and purification of recombinant lysozyme from Agrius convolvuli expressed as inclusion body in Escherichia coli (2012), Anim. Cells Sys., 16, 455-461.
[Baskova 2012] Baskova, I.; Kharitonova, O.; Zavalova, L. Lysozyme activity of the salivary gland secretion of the medicinal leeches H. verbana, H. medicinalis, and H. orientalis (2012), Biochemistry (Moscow), 6, 138-143.
[Sziegat 2012] Sziegat, F.; Silvers, R.; Haehnke, M.; Jensen, M.R.; Blackledge, M.; Wirmer-Bartoschek, J.; Schwalbe, H. Disentangling the coil: modulation of conformational and dynamic properties by site-directed mutation in the non-native state of hen egg white lysozyme (2012), Biochemistry, 51, 3361-3372.
[Barros 2013] Barros, G.O.; Ballen, M.A.; Woodard, S.L.; Wilken, L.R.; White, S.G.; Damaj, M.B.; Mirkov, T.E.; Nikolov, Z.L. Recovery of bovine lysozyme from transgenic sugarcane stalks: extraction, membrane filtration, and purification (2013), Bioprocess Biosyst. Eng., 36, 1407-1416.
[Kawamura 2012] Kawamura, S.; Toshima, G.; Chijiiwa, Y.; Torikata, T.; Araki, T. Amino acid sequence of Egyptian goose egg-white lysozyme and effects of amino acid substitution on the enzymatic activity (2012), Biosci. Biotechnol. Biochem., 76, 691-698.
[Kuwano 2013] Kuwano, Y.; Yoneda, K.; Kawaguchi, Y.; Araki, N.; Araki, T. The complete amino acid sequence and enzymatic properties of an i-type lysozyme isolated from the common orient clam (Meretrix lusoria) (2013), Biosci. Biotechnol. Biochem., 77, 2269-2277.
[Zhang 2012] Zhang, S.; Zhu, D.; Chang, M.; Zhao, Q.; Jiao, R.; Huang, B.; Fu, J.; Liu, Z.; Nie, P. Three goose-type lysozymes in the gastropod Oncomelania hupensis: cDNA sequences and lytic activity of recombinant proteins (2012), Dev. Comp. Immunol., 36, 241-246.
[Myrnes 2013] Myrnes, B.; Seppola, M.; Johansen, A.; Overb?, K.; Callewaert, L.; Vanderkelen, L.; Michiels, C.W.; Nilsen, I.W. Enzyme characterisation and gene expression profiling of Atlantic salmon chicken- and goose-type lysozymes (2013), Dev. Comp. Immunol., 40, 11-19.
[Bathige 2013] Bathige, S.D.; Umasuthan, N.; Kasthuri, S.R.; Whang, I.; Lim, B.S.; Nam, B.H.; Lee, J. A bifunctional invertebrate-type lysozyme from the disk abalone, Haliotis discus discus: genome organization, transcriptional profiling and biological activities of recombinant protein (2013), Dev. Comp. Immunol., 41, 282-294.
[Ding 2014] Ding, J.; Wang, R.; Yang, F.; Zhao, L.; Qin, Y.; Zhang, G.; Yan, X. Identification and characterization of a novel phage-type like lysozyme from Manila clam, Ruditapes philippinarum (2014), Dev. Comp. Immunol., 47, 81-89.
[Yu 2013] Yu, L.P.; Sun, B.G.; Li, J.; Sun, L. Characterization of a c-type lysozyme of Scophthalmus maximus: expression, activity, and antibacterial effect (2013), Fish Shellfish Immunol., 34, 46-54.
[Hinds Vaughan 2013] Hinds Vaughan, N.; Smith, S.L. Isolation and characterization of a c-type lysozyme from the nurse shark (2013), Fish Shellfish Immunol., 35, 1824-1828.
[Guo 2014] Guo, Y.; He, H. Identification and characterization of a goose-type lysozyme from sewage snail Physa acuta (2014), Fish Shellfish Immunol., 39, 321-325.
[Kim 2012] Kim, M.; Park, M.; Jeong, Y. Purification and characterization of lysozyme from filipino venus, Ruditapes philippinarum (2012), Food Sci. Biotechnol., 21, 1463-1468.
[Lamppa 2013] Lamppa, J.W.; Tanyos, S.A.; Griswold, K.E. Engineering Escherichia coli for soluble expression and single step purification of active human lysozyme (2013), J. Biotechnol., 164, 1-8.
[Zhang 2014] Zhang, H.; Fu, G.; Zhang, D. Cloning, characterization, and production of a novel lysozyme by different expression hosts (2014), J. Microbiol. Biotechnol., 24, 1405-1412.
[Pham 2012] Pham, E.; Truong, K. Engineered regulation of lysozyme by the SH3-CB1 binding interaction (2012), Protein Eng. Des. Sel., 25, 307-311.
[Langley 2017] Langley, D.; Crossett, B.; Schofield, P.; Jackson, J.; Zeraati, M.; Maltby, D.; Christie, M.; Burnett, D.; Brink, R.; Goodnow, C.; Christ, D. Structural basis of antigen recognition Crystal structure of duck egg lysozyme (2017), Acta Crystallogr. Sect. D, 73, 910-920 .
[Manikandan 2015] Manikandan, M.; Balasubramaniam, R.; Chun, S.C. A single-step purification of cauliflower lysozyme and its dual role against bacterial and fungal plant pathogens (2015), Appl. Biochem. Biotechnol., 177, 556-566 .
[Kurdyumov 2015] Kurdyumov, A.S.; Manuvera, V.A.; Baskova, I.P.; Lazarev, V.N. A comparison of the enzymatic properties of three recombinant isoforms of thrombolytic and antibacterial protein - Destabilase-Lysozyme from medicinal leech (2015), BMC Biochem., 16, 27 .
[Langley 2018] Langley, D.B.; Christ, D. Crystal structure of duck egg lysozyme isoform II (DEL-II) (2018), BMC Struct. Biol., 18, 10 .
[Matano 2015] Matano, M.; Nakajima, K.; Kashiwagi, Y.; Udaka, S.; Maehashi, K. Sweetness characterization of recombinant human lysozyme (2015), Comp. Biochem. Physiol. B, 188, 8-14 .
[Wang 2018] Wang, Z.Z.; Zhan, L.Q.; Chen, X.X. Two types of lysozymes from the whitefly Bemisia tabaci Molecular characterization and functional diversification (2018), Dev. Comp. Immunol., 81, 252-261 .
[Li 2018] Li, C.; Zhao, Y.; Liu, T.; Huang, J.; Zhang, Q.; Liu, B.; Xiao, S.; Wang, H.; Liu, B.; Wang, J.; Cong, L. The distribution and function characterization of the i type lysozyme from Apostichopus japonicus (2018), Fish Shellfish Immunol., 74, 419-425 .
[Cai 2019] Cai, S.; Zhang, Y.; Wu, F.; Wu, R.; Yang, S.; Li, Y.; Xu, Y. Identification and functional characterization of a c-type lysozyme from Fenneropenaeus penicillatus (2019), Fish Shellfish Immunol., 88, 161-169 .
[Guan 2019] Guan, Y.F.; Lai, S.Y.; Lin, C.S.; Suen, S.Y.; Wang, M.Y. Purification of lysozyme from chicken egg white using diatom frustules (2019), Food Chem., 286, 483-490 .
[Beckert 2016] Beckert, A.; Wiesner, J.; Schmidtberg, H.; Lehmann, R.; Baumann, A.; Vogel, H.; Vilcinskas, A. Expression and characterization of a recombinant i-type lysozyme from the harlequin ladybird beetle Harmonia axyridis (2016), Insect Mol. Biol., 25, 202-215 .
[Elmogy 2015] Elmogy, M.; Bassal, T.T.; Yousef, H.A.; Dorrah, M.A.; Mohamed, A.A.; Duvic, B. Isolation, characterization, kinetics, and enzymatic and nonenzymatic microbicidal activities of a novel c-type lysozyme from plasma of Schistocerca gregaria (Orthoptera Acrididae) (2015), J. Insect Sci., 15, 57 .
[Dai 2015] Dai, W.; Wu, D.; Zhang, M.; Wen, C.; Xie, Y.; Hu, B.; Jian, S.; Zeng, M.; Tao, Z. Molecular cloning and functional characterization of a novel i-type lysozyme in the freshwater mussel Cristaria plicata (2015), Microbiol. Immunol., 59, 744-755 .
[Wu 2015] Wu, H.; Cao, D.; Liu, T.; Zhao, J.; Hu, X.; Li, N. Purification and characterization of recombinant human lysozyme from eggs of transgenic chickens (2015), PLoS ONE, 10, e0146032 .
[Boura 2017] Boura, E.; Baumlova, A.; Chalupska, D.; Dubankova, A.; Klima, M. Metal ions-binding T4 lysozyme as an intramolecular protein purification tag compatible with X-ray crystallography (2017), Protein Sci., 26, 1116-1123 .
[Sharma 2016] Sharma, P.; Verma, N.; Singh, P.K.; Korpole, S.; Ashish, S. Characterization of heat induced spherulites of lysozyme reveals new insight on amyloid initiation (2016), Sci. Rep., 6, 22475 .